# STAT6 (signal transducer and activator of transcription 6)

Organism: Homo sapiens
Source: CollecTRI2
Regulator class: DNA-binding transcription factor
Content: signed links from curated resources and from text mining of abstracts (ExTRI2); counts in brackets are statements of an increase or a decrease

Activated targets (230):
- S100A4: ExTRI2; PMID 22108090
- SLC25A6: ExTRI2; PMID 14746803
- RNF128: ExTRI2; PMID 25145352
- CDH1: ExTRI2; PMID 17855502, 23608805
- IL31RA: ExTRI2 (2 up, 0 down); PMID 25847241
- THY1: ExTRI2; PMID 28348271
- CISH: ExTRI2, TRRUST, DoRothEA_A (3 up, 0 down); PMID 18342537, 30197185, 19929568, 24489947
- LAG3: ExTRI2 (3 up, 0 down); PMID 33584704, 24053457
- LY75: ExTRI2; PMID 28348271
- WNT7B (Wnt family member 7B): ExTRI2; PMID 26601901
- CACNB3: ExTRI2; PMID 11241672
- CNR1: ExTRI2, TRRUST (2 up, 0 down); PMID 18156315, 17041005
- IFNL1: ExTRI2; PMID 23993990
- CD163 (CD163 molecule): ExTRI2 (2 up, 0 down); PMID 33321466, 32640667
- CCL18: ExTRI2 (4 up, 1 down); PMID 27788604, 27737800, 10671296
- FGF21: ExTRI2 (3 up, 0 down); PMID 34073755
- TP63: ExTRI2; PMID 26208975
- PPARG: ExTRI2, SIGNOR (28 up, 1 down); PMID 20508200, 29739101, 29603355, 32894039, 35327639, 36940733, 33259947, 29510393 and 9 more
- BCL2: ExTRI2 (5 up, 1 down); PMID 16620708, 28525794, 24674464, 11675351, 16732981, 12023955, 23553437, 33584704
- CCL24: ExTRI2 (6 up, 1 down); PMID 21423619, 11067944, 19175798, 30910757, 21160052, 19109196, 29393212, 20030665
- IL9: ExTRI2, IntAct, CytReg (6 up, 1 down); PMID 26365427, 23727894, 24550509, 33068596, 24966942, 26466682
- XBP1: ExTRI2; PMID 24688485
- CLCA1: ExTRI2 (3 up, 0 down); PMID 16151054, 26507166, 27550358
- NFE2L2 (NFE2 like bZIP transcription factor 2): ExTRI2 (2 up, 0 down); PMID 36940733
- PDGFC: ExTRI2 (2 up, 0 down); PMID 16951379
- ZFP36 (ZFP36 zinc finger CCCH-type): ExTRI2 (4 up, 0 down); PMID 14638848, 15492321
- COL1A1: ExTRI2, TRRUST (3 up, 0 down); PMID 14603527
- EGR1 (early growth response 1): ExTRI2 (3 up, 2 down); PMID 16951379, 32216968, 23761323
- IL5: ExTRI2, GEREDB (12 up, 2 down); PMID 20608912, 16393972, 11120785, 21276008, 12960353, 21985369, 33550532, 15270733 and 6 more
- POU2F3: ExTRI2; PMID 35385697
- TMPRSS4: ExTRI2; PMID 18294957
- CCL13: CytReg; PMID 21801248
- HTR2A: ExTRI2; PMID 16890609
- CCL17: ExTRI2, HTRI, TRRUST, CytReg, DoRothEA_A (21 up, 2 down); PMID 18191727, 16810739, 25824485, 35851155, 33264064, 20393449, 29871928, 17134490 and 6 more
- VEGFA: ExTRI2, NTNU Curated (4 up, 0 down); PMID 23414097, 35039492, 37215144, 35205812, 29652553, 22408261
- HAND2: ExTRI2; PMID 10051710
- SERPINB3: ExTRI2, GEREDB (3 up, 0 down); PMID 12421571, 15677460, 19655172
- BCL2L1: ExTRI2, GEREDB, DoRothEA_A (11 up, 0 down); PMID 12023955, 11369758, 27906181, 17968425, 32883354, 23553437, 18401415, 36550750 and 2 more
- STAT5A: ExTRI2; PMID 28348271, 23041833
- FGF2 (fibroblast growth factor 2): ExTRI2; PMID 33745702
- LCP2: ExTRI2 (4 up, 0 down); PMID 37995836, 28348271
- YY1 (YY1 transcription factor): ExTRI2; PMID 37094986, 35730568
- CCL22: ExTRI2 (3 up, 1 down); PMID 35851155, 33264064, 19109196, 33777206
- SLC9A3: ExTRI2; PMID 29729938
- CHI3L1: ExTRI2, SIGNOR (6 up, 0 down); PMID 20508200, 37121124, 38188367
- HGF: ExTRI2; PMID 29510393, 33652833
- NOX1: ExTRI2 (2 up, 0 down); PMID 28498822, 20570727
- FCER2: ExTRI2, TRRUST (10 up, 2 down); PMID 9686563, 35851155, 9796920, 12872985, 10508820, 12070780, 12883694, 12651067 and 3 more
- NR5A2: ExTRI2; PMID 25873311
- F2: ExTRI2; PMID 22451727
- CYP2E1: ExTRI2, TRRUST, GEREDB (6 up, 0 down); PMID 20723539
- ORMDL3: ExTRI2, TRRUST (5 up, 3 down); PMID 23461825, 30009792, 23011799, 26112603
- BACH2: ExTRI2; PMID 33939691
- SOCS3: ExTRI2 (2 up, 1 down); PMID 23154639, 19929568, 16638529
- SOX11: ExTRI2; PMID 30076218, 36571426
- IL13RA2: ExTRI2, GEREDB (10 up, 1 down); PMID 19587021, 34062727, 31010051, 18362439, 24879793, 14609571, 11709700, 12642601 and 1 more
- VCAM1: ExTRI2 (4 up, 0 down); PMID 21464207, 25501808, 16547273
- IGHE: ExTRI2 (21 up, 1 down); PMID 9317131, 10510379, 19665768, 18846228, 15536416, 22660217, 9845517, 15342695 and 12 more
- MUL1: ExTRI2; PMID 25145352
- MMP12: ExTRI2 (2 up, 0 down); PMID 29463471, 22773692
- ABCA1: ExTRI2; PMID 29603355
- VEGFC: ExTRI2; PMID 33777206
- PDGFA (platelet derived growth factor subunit A): ExTRI2 (2 up, 0 down); PMID 16951379
- IL15RA: ExTRI2; PMID 14559900
- TLR2: ExTRI2; PMID 18202345
- NTRK1: ExTRI2; PMID 25389033
- PPP2CB: ExTRI2; PMID 18536936
- GATA3: ExTRI2, NTNU Curated (22 up, 5 down); PMID 22841009, 20956546, 20937549, 21703230, 12947222, 15699483, 11283251, 16476055 and 17 more
- TNFRSF11B: ExTRI2, GEREDB (10 up, 0 down); PMID 16601843, 18251702, 35060690, 36995338, 16251181
- CD274: ExTRI2 (2 up, 0 down); PMID 12697896, 24610827
- RUNX1: ExTRI2; PMID 33865911
- EOMES: ExTRI2 (4 up, 0 down); PMID 22504655, 22078635, 25207963
- AHR: ExTRI2; PMID 15899923
- IGF2: ExTRI2; PMID 32216968
- CHIA: ExTRI2 (6 up, 1 down); PMID 12215441, 22014099, 24708771, 21707997, 28363777
- GDF15: ExTRI2; PMID 28874416
- SERPINB4: ExTRI2, GEREDB (2 up, 0 down); PMID 12421571, 15677460
- SOX21: ExTRI2 (2 up, 0 down); PMID 36335356
- SLC7A11: ExTRI2; PMID 35668064
- CCR8: ExTRI2, GEREDB; PMID 10861028
- SPDEF (SAM pointed domain containing ETS transcription factor): ExTRI2, NTNU Curated (7 up, 0 down); PMID 21275604, 31278375, 27643741, 17347682, 28420758, 37108906, 27550358
- PRMT1 (protein arginine methyltransferase 1): ExTRI2 (2 up, 0 down); PMID 26911452
- TMEM232 (transmembrane protein 232): ExTRI2; PMID 36928730
- ALDH1A2: ExTRI2; PMID 27166374
- PODXL: ExTRI2; PMID 35711462
- RETNLB (resistin like beta): ExTRI2 (20 up, 1 down); PMID 12574343, 15322207, 22327070, 20889544, 21602491, 22014099, 32471168, 23991225 and 3 more
- RXRA: ExTRI2; PMID 29506156
- AQP4: ExTRI2; PMID 35663575
- GAS6: ExTRI2 (3 up, 0 down); PMID 31363052
- IL1RN: ExTRI2, CytReg, GEREDB (3 up, 0 down); PMID 18342537, 8757327, 18494930
- IL1R1 (interleukin 1 receptor type 1): ExTRI2, TRRUST, TFactS (2 up, 0 down); PMID 8757327, 9550426
- TFF3: ExTRI2, GEREDB, NTNU Curated (3 up, 0 down); PMID 15004182
- ATF6: ExTRI2; PMID 37209959
- CD52: ExTRI2; PMID 33760395
- ADAM8: ExTRI2; PMID 15087305
- CD47: ExTRI2; PMID 33951888
- LTC4S: ExTRI2; PMID 25590316
- CD79A: ExTRI2; PMID 23776171
- PGF: ExTRI2; PMID 26690703
- IL17RB: ExTRI2 (2 up, 0 down); PMID 28421819
- SOCS2: ExTRI2; PMID 24489947
- TGFB1: ExTRI2, CytReg (10 up, 4 down); PMID 27861999, 30266770, 27605008, 33313043, 16380822, 28615615, 33321466, 11745386 and 4 more
- IL25: ExTRI2 (2 up, 0 down); PMID 20974983, 30242904
- CDK4: ExTRI2; PMID 22108090
- NR1H3: ExTRI2; PMID 29603355
- IL2RA: ExTRI2; PMID 18795973
- POSTN: ExTRI2 (6 up, 0 down); PMID 28064224, 29342461, 28219384, 27553766, 26709124, 29513071
- TFEC: ExTRI2; PMID 15908341
- CD86: ExTRI2, GEREDB (5 up, 1 down); PMID 14636897, 17513694, 29424313, 18795973
- MUC5AC: ExTRI2 (15 up, 1 down); PMID 26245530, 28205598, 21275604, 27643741, 27588910, 25809288, 28931396, 32667370 and 9 more
- SOCS1: ExTRI2, TRRUST, SIGNOR, NTNU Curated, DoRothEA_A (12 up, 4 down); PMID 15199062, 18342537, 17093501, 21828071, 14634100, 10485906, 25711697, 18536936 and 3 more
- STAT1 (signal transducer and activator of transcription 1): ExTRI2, TRRUST (2 up, 2 down); PMID 19440213, 9379031, 15585884
- SPINT2: ExTRI2 (2 up, 0 down); PMID 19655172, 27737800
- DUOXA2: ExTRI2; PMID 23010498
- IL13RA1: ExTRI2; PMID 34491597
- HSD3B1: ExTRI2 (5 up, 0 down); PMID 36362361, 10674396, 10499513, 11165008, 15632317
- POMC: ExTRI2; PMID 23146666
- CCL26: ExTRI2, TRRUST, CytReg, NTNU Curated (38 up, 0 down); PMID 11544308, 15589317, 18342537, 16810739, 18191727, 19419769, 23185525, 16084752 and 16 more
- KLF4: ExTRI2, SIGNOR (6 up, 0 down); PMID 25934862, 22378047, 34491597, 35964659
- TFRC (transferrin receptor): ExTRI2 (2 up, 0 down); PMID 37637102, 19109218
- KDM6B: ExTRI2, SIGNOR, NTNU Curated (6 up, 0 down); PMID 19567879, 29871928, 26699812, 29022922, 33414508
- NFIL3: ExTRI2 (2 up, 0 down); PMID 20697558, 27420972
- MAOA: ExTRI2; PMID 30021838, 23124025
- MRC1: ExTRI2, SIGNOR (5 up, 0 down); PMID 20508200, 32922381, 25711697, 36629780, 29066614
- HRH1: ExTRI2; PMID 20112007
- PPARD: ExTRI2; PMID 18522830
- FASLG: ExTRI2; PMID 35583908
- TNFRSF18: ExTRI2; PMID 24053457
- ST6GALNAC1: ExTRI2; PMID 31831633
- ABCG2 (ATP binding cassette subfamily G member 2 (JR blood group)): ExTRI2; PMID 33259947
- MMP13: ExTRI2 (2 up, 0 down); PMID 34726702, 21160052
- POU2AF1: ExTRI2; PMID 24688485
- FN1: ExTRI2; PMID 36629780
- HAVCR2: ExTRI2 (2 up, 0 down); PMID 19414817, 28951537
- IL22: ExTRI2; PMID 36629780
- CLDN2 (claudin 2): ExTRI2 (6 up, 1 down); PMID 21308881, 23303670, 27981377, 32314188
- TFF2 (trefoil factor 2): ExTRI2 (2 up, 0 down); PMID 12702542
- SOX2: ExTRI2 (2 up, 0 down); PMID 19520737
- TNFSF18: ExTRI2; PMID 22417213
- IRS2 (insulin receptor substrate 2): GEREDB; PMID 10882411
- SELP: ExTRI2, TRRUST (5 up, 0 down); PMID 10364072, 16877367
- TNC: ExTRI2; PMID 21205293
- OCSTAMP: ExTRI2; PMID 22865856
- MUC5B: ExTRI2 (2 up, 0 down); PMID 25287927
- TNFRSF8: ExTRI2, GEREDB (2 up, 0 down); PMID 14634058, 28348271
- ZEB2 (zinc finger E-box binding homeobox 2): ExTRI2; PMID 29901191
- AICDA: ExTRI2 (8 up, 0 down); PMID 17645870, 14978013, 12574355, 26852804
- DNMT1: ExTRI2; PMID 36785881
- TSLP: ExTRI2 (3 up, 0 down); PMID 19658093, 37630370, 26419317, 36623776
- KRT20 (keratin 20): ExTRI2; PMID 34196167
- FCGR1A: ExTRI2; PMID 9419348
- ITGAM: ExTRI2; PMID 14636897
- PAWR: ExTRI2 (2 up, 0 down); PMID 21764283
- AKT1: ExTRI2; PMID 17433443
- CAPN14: ExTRI2 (3 up, 0 down); PMID 30626591
- IL10: ExTRI2, CytReg, GEREDB (10 up, 8 down); PMID 20620946, 16393972, 15967820, 29510393, 32298657, 33067820, 19404006, 37461040 and 13 more
- DCSTAMP: ExTRI2 (2 up, 0 down); PMID 22865856, 17855502
- PTGS2: ExTRI2, HTRI, TRRUST (7 up, 6 down); PMID 17237818, 37593858, 38069015, 22504638, 21277633, 22406175, 28385737
- IL4: ExTRI2, TRRUST, CytReg, NTNU Curated, DoRothEA_A (57 up, 14 down); PMID 12082548, 16647686, 20214667, 12605697, 12776189, 14993689, 19419769, 20225206 and 64 more
- ANO1: ExTRI2 (8 up, 0 down); PMID 25351986, 29466035, 32090602, 18691068, 27588910, 36684665
- ITGA2B: ExTRI2, TRRUST; PMID 20652946
- FOXA3: ExTRI2 (3 up, 0 down); PMID 27643741, 28420758, 37108906
- COL1A2: ExTRI2, TRRUST (4 up, 0 down); PMID 14603527, 15271999
- CCL1: CytReg; PMID 21801248
- SERPINB2: ExTRI2 (2 up, 0 down); PMID 23630350, 24637799
- TIMD4: ExTRI2 (3 up, 0 down); PMID 26899911, 30216839
- WNT10A: ExTRI2; PMID 26601901
- PKM: ExTRI2; PMID 23917405
- ARG1: ExTRI2 (32 up, 6 down); PMID 32922381, 25332236, 29400707, 29363180, 28801456, 30176559, 15922518, 21931552 and 37 more
- LTA: ExTRI2; PMID 9541585
- GATM: ExTRI2; PMID 36177049
- ELP3 (elongator acetyltransferase complex subunit 3): ExTRI2; PMID 35920020
- CCL11 (C-C motif chemokine ligand 11): ExTRI2, TRRUST, CytReg, GEREDB, NTNU Curated (60 up, 4 down); PMID 17541284, 20169197, 10586089, 14660485, 15972682, 19265112, 21801248, 15166478 and 25 more
- IL33R: ExTRI2 (2 up, 1 down); PMID 33293423, 19996325, 29393212
- CCN2: ExTRI2; PMID 21804025
- TNFSF11: ExTRI2, CytReg (4 up, 1 down); PMID 25445452, 28525794, 16251181
- EGFR: ExTRI2; PMID 22865552
- AGT: ExTRI2; PMID 9576927
- PDCD1LG2: ExTRI2, GEREDB (3 up, 2 down); PMID 12697896, 21765211, 20625006, 22720254, 34290705
- IFNB1: ExTRI2; PMID 23993990
- CCR4: ExTRI2, GEREDB (2 up, 0 down); PMID 10861028, 16126843
- PIGR (polymeric immunoglobulin receptor): ExTRI2 (6 up, 0 down); PMID 11034397, 25922073, 29248622, 12794133, 23160152
- ZEB1: ExTRI2 (2 up, 0 down); PMID 27533463, 29901191
- CBR1: ExTRI2 (3 up, 0 down); PMID 20632471
- CDKN1A: ExTRI2, NTNU Curated (9 up, 1 down); PMID 23184467, 24401087, 28235236, 19130475, 23935100, 22108090
- IGFBP1: ExTRI2; PMID 16638529
- AREG (amphiregulin): ExTRI2 (2 up, 0 down); PMID 22865552, 37078450
- CXCL8: ExTRI2, TRRUST, CytReg, GEREDB (4 up, 1 down); PMID 16004996, 19419769, 35039492, 26075216
- MIR4255: ExTRI2; PMID 35536531
- STK35: ExTRI2; PMID 29414823
- WNT2B: ExTRI2; PMID 26601901
- IL24: ExTRI2, CytReg, NTNU Curated (12 up, 0 down); PMID 21357535, 20620946, 29436412, 29513071, 29528494
- ATM: ExTRI2; PMID 27031964
- CD79B: ExTRI2 (2 up, 0 down); PMID 28348271, 23776171
- RETN: SIGNOR (2 up, 0 down); PMID 20508200
- IRF4: ExTRI2, TRRUST (8 up, 0 down); PMID 10601358, 37385124, 29871928, 27760338, 29022922, 35388653, 22180613
- ALOX15: ExTRI2, TRRUST, GEREDB, DoRothEA_A (23 up, 2 down); PMID 12517954, 10657944, 11509556, 18799463, 26174325, 25549319, 22094113, 30300788 and 7 more
- ICAM1: ExTRI2; PMID 12709397
- DUOX2: ExTRI2 (2 up, 0 down); PMID 23010498, 31548328
- FOS: ExTRI2, TRRUST, DoRothEA_A (3 up, 0 down); PMID 11922943, 18342537
- HSD3B2: ExTRI2, TRRUST, SIGNOR (4 up, 0 down); PMID 15632317
- CCL2: ExTRI2, CytReg (3 up, 1 down); PMID 21801248, 21980379, 36629780, 21160052, 26075216, 28032600
- CTNNB1: ExTRI2; PMID 32119183
- NCOA3 (nuclear receptor coactivator 3): ExTRI2; PMID 15145939
- MAPK14 (mitogen-activated protein kinase 14): ExTRI2 (2 up, 2 down); PMID 35606692, 24634488, 18339016
- SAMSN1: ExTRI2; PMID 15381729
- SLC26A4: ExTRI2, TRRUST, SIGNOR, DoRothEA_A (8 up, 0 down); PMID 24429829, 21814192, 28365704, 30744098
- CD46: ExTRI2; PMID 36446233
- EGR2: ExTRI2; PMID 33060136, 33872194
- ERN1: ExTRI2; PMID 27626662
- IL19 (interleukin 19): ExTRI2, CytReg (8 up, 0 down); PMID 18539194, 24943510
- IL31: ExTRI2 (7 up, 0 down); PMID 24943220, 22045870
- GCSAM: ExTRI2; PMID 16954503
- NRP1: ExTRI2 (6 up, 0 down); PMID 35600336
- IL13: ExTRI2, TRRUST, CytReg, NTNU Curated (15 up, 8 down); PMID 12776189, 20308800, 17142763, 31010051, 16393972, 15306842, 34062727, 21160052 and 13 more
- MIR34A: ExTRI2 (3 up, 0 down); PMID 32345320
- IL4R: ExTRI2 (15 up, 1 down); PMID 8810328, 33408259, 36440951, 20018622, 14559900, 23383283, 29596844, 28581443 and 4 more
- MDM2: ExTRI2 (3 up, 0 down); PMID 27455660, 18294957, 24751726
- ITLN1: ExTRI2 (2 up, 0 down); PMID 17420014
- BATF: Pavlidis2021 (2 up, 0 down); PMID 26278622
- DVL2: ExTRI2 (2 up, 0 down); PMID 34807493
- PPP2CA: ExTRI2; PMID 18536936
- IL5RA (interleukin 5 receptor subunit alpha): ExTRI2; PMID 28348271
- SCGB3A1: ExTRI2, NTNU Curated (4 up, 0 down); PMID 16237061
- SHH: ExTRI2 (3 up, 0 down); PMID 32130032
- PPARGC1A: SIGNOR (2 up, 0 down); PMID 20508200
- CNBP: ExTRI2; PMID 19180534
- GSDMC: ExTRI2; PMID 35385697
- RHOA: ExTRI2, TRRUST, GEREDB, DoRothEA_A (13 up, 0 down); PMID 19857574, 20859068, 20006706, 29377108, 18688040, 28267638, 19202006, 20308800
- DCTN6: ExTRI2 (4 up, 0 down); PMID 24401087

Repressed targets (105):
- IL6 (interleukin 6): ExTRI2, TFactS (4 up, 4 down); PMID 10602484, 35702088, 32082309, 33652833, 35606692, 30827953, 32624703
- KRT1 (keratin 1): ExTRI2; PMID 24280725
- LGALS7 (galectin 7): ExTRI2; PMID 32474952
- BCL6 (BCL6 transcription repressor): ExTRI2, NTNU Curated (2 up, 3 down); PMID 23852366, 26945968, 28875978, 33147467
- ITGA6 (integrin subunit alpha 6): ExTRI2; PMID 19752754
- MAP1LC3A (microtubule associated protein 1 light chain 3 alpha): ExTRI2; PMID 22732589
- IRF7 (interferon regulatory factor 7): ExTRI2; PMID 21268015
- NFATC1 (nuclear factor of activated T cells 1): ExTRI2, GEREDB, NTNU Curated (1 up, 4 down); PMID 19801646, 21751242
- GFI1 (growth factor independent 1 transcriptional repressor): ExTRI2, GEREDB (2 up, 1 down); PMID 19505891, 12049724
- DSG1 (desmoglein 1): ExTRI2; PMID 24280725
- IL18R1 (interleukin 18 receptor 1): ExTRI2, GEREDB (0 up, 2 down); PMID 18714006
- SMPD1 (sphingomyelin phosphodiesterase 1): ExTRI2 (1 up, 1 down); PMID 30098864
- SCNN1A (sodium channel epithelial 1 subunit alpha): ExTRI2; PMID 26365358
- TCF7 (transcription factor 7): ExTRI2 (0 up, 2 down); PMID 20980261
- IRF1 (interferon regulatory factor 1): ExTRI2, GOA, NTNU Curated, DoRothEA_A (3 up, 6 down); PMID 10882409, 10528163, 30996000, 9548487
- TLR4 (toll like receptor 4): ExTRI2, TRRUST (0 up, 5 down); PMID 16433852, 33568933, 15242529
- CAV1 (caveolin 1): ExTRI2; PMID 18294957
- CCL5 (C-C motif chemokine ligand 5): ExTRI2 (1 up, 1 down); PMID 16982880, 33534941, 28472186
- PTGES (prostaglandin E synthase): ExTRI2; PMID 21277633
- INPP5D (inositol polyphosphate-5-phosphatase D): ExTRI2; PMID 21469115
- FABP1 (fatty acid binding protein 1): ExTRI2; PMID 19663508
- CYP3A4 (cytochrome P450 family 3 subfamily A member 4): ExTRI2; PMID 29698782
- FLG (filaggrin): ExTRI2; PMID 37974268
- KIT (KIT proto-oncogene, receptor tyrosine kinase): ExTRI2 (0 up, 3 down); PMID 10452990
- CDKN2A (cyclin dependent kinase inhibitor 2A): ExTRI2, HTRI; PMID 19340300, 22108090
- IGF1 (insulin like growth factor 1): ExTRI2, GEREDB (2 up, 1 down); PMID 14500651, 35536531
- IL2 (interleukin 2): ExTRI2 (2 up, 3 down); PMID 18832679, 8760793, 12441072, 37257547, 23041833
- LIF (LIF interleukin 6 family cytokine): ExTRI2 (0 up, 2 down); PMID 22142941
- ACTA2 (actin alpha 2, smooth muscle): ExTRI2; PMID 33192584
- CYBB (cytochrome b-245 beta chain): ExTRI2; PMID 31178956
- TRPA1 (transient receptor potential cation channel subfamily A member 1): ExTRI2; PMID 37386145
- MYOG (myogenin): ExTRI2; PMID 34051858
- ADRB1 (adrenoceptor beta 1): ExTRI2; PMID 33192584
- IL17A (interleukin 17A): ExTRI2, NTNU Curated (4 up, 8 down); PMID 21949021, 26953325, 30194773, 36629780, 23392574, 28385737, 33550532, 22108090 and 2 more
- FPR1 (formyl peptide receptor 1): ExTRI2; PMID 15684618
- CCL20 (C-C motif chemokine ligand 20): ExTRI2; PMID 26765337
- FOXJ1 (forkhead box J1): ExTRI2; PMID 17541011
- ELOVL6 (ELOVL fatty acid elongase 6): ExTRI2; PMID 29467325
- GSK3B (glycogen synthase kinase 3 beta): ExTRI2; PMID 32119183
- IL12B (interleukin 12B): ExTRI2 (0 up, 3 down); PMID 10227996, 14719123, 15522309
- DSC1 (desmocollin 1): ExTRI2; PMID 24280725
- MID1 (midline 1): ExTRI2; PMID 38026128
- CXCL6 (C-X-C motif chemokine ligand 6): ExTRI2; PMID 27815425
- NR0B2 (nuclear receptor subfamily 0 group B member 2): ExTRI2 (1 up, 2 down); PMID 18536936, 19929568, 19551406
- CXCL14 (C-X-C motif chemokine ligand 14): ExTRI2; PMID 31734321
- MAPK8 (mitogen-activated protein kinase 8): ExTRI2; PMID 16142755
- HIF1A (hypoxia inducible factor 1 subunit alpha): ExTRI2 (1 up, 1 down); PMID 31530290, 35240193
- FOXA2 (forkhead box A2): ExTRI2 (0 up, 5 down); PMID 25287927, 23915402, 22103442, 29680833
- AGMO (alkylglycerol monooxygenase): ExTRI2; PMID 28581443
- NOTCH1 (notch receptor 1): ExTRI2 (0 up, 2 down); PMID 28893952
- CD80 (CD80 molecule): ExTRI2; PMID 29424313
- TAC1 (tachykinin precursor 1): ExTRI2; PMID 15778345
- CALR (calreticulin): ExTRI2 (0 up, 2 down); PMID 32082309, 35606692
- CXCL3 (C-X-C motif chemokine ligand 3): ExTRI2 (1 up, 2 down); PMID 36629780, 33652833, 27815425
- ENTPD1 (ectonucleoside triphosphate diphosphohydrolase 1): ExTRI2 (0 up, 3 down); PMID 35730568
- IL1B (interleukin 1 beta): ExTRI2 (1 up, 3 down); PMID 37976384, 35702088, 35606692
- MPO (myeloperoxidase): ExTRI2; PMID 17109890, 10880399
- CASP1 (caspase 1): ExTRI2 (0 up, 2 down); PMID 26091108
- KLRK1 (killer cell lectin like receptor K1): ExTRI2; PMID 22942430
- RORC (RAR related orphan receptor C): ExTRI2; PMID 21985369
- KRT10 (keratin 10): ExTRI2 (1 up, 1 down); PMID 24280725, 33865911
- SPP1 (secreted phosphoprotein 1): ExTRI2 (2 up, 1 down); PMID 27557561, 35271951
- CCL7 (C-C motif chemokine ligand 7): CytReg; PMID 21801248
- TBX21 (T-box transcription factor 21): ExTRI2 (1 up, 3 down); PMID 21985369, 22180613, 22108090, 22078635
- TP53 (tumor protein p53): ExTRI2 (1 up, 2 down); PMID 35254362, 24674464, 18294957
- PRSS8 (serine protease 8): ExTRI2; PMID 28490634
- MKI67 (marker of proliferation Ki-67): ExTRI2 (1 up, 1 down); PMID 21959772, 22865552
- CCL8 (C-C motif chemokine ligand 8): CytReg; PMID 21801248
- IL23A (interleukin 23 subunit alpha): ExTRI2; PMID 22108090
- ST14 (ST14 transmembrane serine protease matriptase): ExTRI2; PMID 28490634
- FOXP3 (forkhead box P3): ExTRI2, IntAct, NTNU Curated (3 up, 7 down); PMID 25126783, 18400747, 19535633, 27731341, 22180613, 17548589, 24053457, 36785881 and 1 more
- IFNG (interferon gamma): ExTRI2, CytReg, GEREDB (15 up, 17 down); PMID 7635985, 16621996, 10626890, 10982806, 22771806, 32298657, 22078635, 19178593 and 19 more
- STAT4 (signal transducer and activator of transcription 4): ExTRI2, GEREDB (1 up, 2 down); PMID 19324016, 17032631, 11359632, 16237058, 15459017
- CD40 (CD40 molecule): ExTRI2, TRRUST (1 up, 2 down); PMID 11086058
- CCL23 (C-C motif chemokine ligand 23): ExTRI2 (4 up, 1 down); PMID 17371990
- DDIT3 (DNA damage inducible transcript 3): ExTRI2 (1 up, 1 down); PMID 34491597, 25451482
- SLC6A3 (solute carrier family 6 member 3): ExTRI2, GEREDB (1 up, 1 down); PMID 15806304, 16142403
- MMP9 (matrix metallopeptidase 9): ExTRI2 (1 up, 1 down); PMID 34726702, 23300643
- ELOVL3 (ELOVL fatty acid elongase 3): ExTRI2; PMID 29467325
- HMOX1 (heme oxygenase 1): ExTRI2 (1 up, 1 down); PMID 15242529
- IL1A (interleukin 1 alpha): ExTRI2; PMID 33192584
- CLEC4E (C-type lectin domain family 4 member E): ExTRI2; PMID 27790218
- IVL (involucrin): ExTRI2 (0 up, 6 down); PMID 26918372, 18166499
- NLRP3 (NLR family pyrin domain containing 3): ExTRI2 (0 up, 2 down); PMID 35606692
- MMP1 (matrix metallopeptidase 1): ExTRI2; PMID 23300643
- FCER1A (Fc epsilon receptor Ia): ExTRI2 (0 up, 2 down); PMID 9862725
- TNFSF4 (TNF superfamily member 4): ExTRI2; PMID 30427538
- CXCL9 (C-X-C motif chemokine ligand 9): ExTRI2, NTNU Curated (0 up, 2 down); PMID 9786931
- GBA1 (glucosylceramidase beta 1): ExTRI2; PMID 30098864
- GPR183 (G protein-coupled receptor 183): ExTRI2; PMID 24777733
- CYP2C18 (cytochrome P450 family 2 subfamily C member 18): ExTRI2; PMID 29698782
- IL12A (interleukin 12A): ExTRI2; PMID 22108090
- BAX (BCL2 associated X, apoptosis regulator): ExTRI2 (0 up, 4 down); PMID 16620708, 28525794, 24674464, 16732981, 18294957
- SOCS7 (suppressor of cytokine signaling 7): ExTRI2; PMID 19929568
- CLDN4 (claudin 4): ExTRI2; PMID 32314188
- CDKN1B (cyclin dependent kinase inhibitor 1B): ExTRI2 (1 up, 2 down); PMID 28235236, 23184467, 9528771, 11739727
- NOS2 (nitric oxide synthase 2): ExTRI2, GEREDB, NTNU Curated (5 up, 8 down); PMID 16189417, 24459328, 10882409, 35179953, 12379724, 31810203, 17206501, 15634881 and 3 more
- SELE (selectin E): ExTRI2, TRRUST (2 up, 2 down); PMID 9092569
- TRIM24 (tripartite motif containing 24): ExTRI2; PMID 31554795
- TNF (tumor necrosis factor): ExTRI2, GEREDB (3 up, 13 down); PMID 10227996, 14638848, 15492321, 31207335, 28385737, 35702088, 32082309, 35606692 and 6 more
- IL17C (interleukin 17C): ExTRI2; PMID 29203240
- ACP5 (acid phosphatase 5, tartrate resistant): ExTRI2 (2 up, 2 down); PMID 19801646
- PPARA (peroxisome proliferator activated receptor alpha): ExTRI2, SIGNOR (2 up, 2 down); PMID 20508200, 37924395, 35046382
- IL11 (interleukin 11): ExTRI2 (0 up, 2 down); PMID 22142941
- ADA (adenosine deaminase): ExTRI2; PMID 27557561

Targets with no sign in the literature, given a positive sign by the database's default rules (49):
- ACSL4 (acyl-CoA synthetase long chain family member 4): ExTRI2; PMID 37593858
- ADGRG7 (adhesion G protein-coupled receptor G7): ExTRI2; PMID 35388653
- ADRA2B (adrenoceptor alpha 2B): TRRUST; PMID 15037199
- ALOX12 (arachidonate 12-lipoxygenase, 12S type): TRRUST; PMID 10657944
- BCL3 (BCL3 transcription coactivator): ExTRI2; PMID 35388653
- CCND1 (cyclin D1): ExTRI2; PMID 27906181
- CD4 (CD4 molecule): GEREDB; PMID 15637551, 16806176
- CXCL11 (C-X-C motif chemokine ligand 11): ExTRI2; PMID 28472186
- CYSLTR1 (cysteinyl leukotriene receptor 1): ExTRI2, TRRUST; PMID 16210619, 23688412
- DUSP1 (dual specificity phosphatase 1): ExTRI2, TRRUST; PMID 18342537
- EGLN3 (egl-9 family hypoxia inducible factor 3): ExTRI2, TRRUST; PMID 18342537
- EPOR (erythropoietin receptor): ExTRI2; PMID 19109218
- EREG (epiregulin): ExTRI2; PMID 27808402
- EVL (Enah/Vasp-like): ExTRI2; PMID 27245778
- FABP4 (fatty acid binding protein 4): ExTRI2; PMID 16841093, 21093321, 35388653
- FOSB (FosB proto-oncogene, AP-1 transcription factor subunit): ExTRI2, TRRUST; PMID 18342537
- FTH1 (ferritin heavy chain 1): ExTRI2; PMID 37593858
- GAB2 (GRB2 associated binding protein 2): ExTRI2; PMID 28477539
- GPR173 (G protein-coupled receptor 173): ExTRI2; PMID 35334042
- GPT (glutamic--pyruvic transaminase): ExTRI2; PMID 10880399
- GPX4 (glutathione peroxidase 4): ExTRI2; PMID 37593858
- HMGCR (3-hydroxy-3-methylglutaryl-CoA reductase): ExTRI2; PMID 25451482
- HMGCS1 (3-hydroxy-3-methylglutaryl-CoA synthase 1): ExTRI2; PMID 25451482
- ICOS (inducible T cell costimulator): IntAct; PMID 25126783
- IGHA1 (immunoglobulin heavy constant alpha 1): ExTRI2; PMID 24107646
- IGHD (immunoglobulin heavy constant delta): ExTRI2; PMID 9045682
- IGHG1 (immunoglobulin heavy constant gamma 1 (G1m marker)): TFactS, NTNU Curated; PMID 9469413
- IL33 (interleukin 33): ExTRI2; PMID 31207335
- IL34 (interleukin 34): ExTRI2; PMID 31727934
- ITGB3 (integrin subunit beta 3): TFactS
- KCNN4 (potassium calcium-activated channel subfamily N member 4): ExTRI2; PMID 29915289
- LGALS3 (galectin 3): ExTRI2; PMID 29513071
- MIR99B (microRNA 99b): ExTRI2; PMID 27245778
- MYC (MYC proto-oncogene, bHLH transcription factor): ExTRI2; PMID 32046984
- MYLK (myosin light chain kinase): ExTRI2; PMID 31534167
- OPRM1 (opioid receptor mu 1): TRRUST; PMID 20828825
- PARP14 (poly(ADP-ribose) polymerase family member 14): ExTRI2; PMID 35851155
- SATB1 (SATB homeobox 1): ExTRI2; PMID 37193606
- SERPINB6 (serpin family B member 6): ExTRI2; PMID 8636096
- SFRP1 (secreted frizzled related protein 1): ExTRI2; PMID 37652141
- SFTPD (surfactant protein D): ExTRI2; PMID 25848896
- SIDT1 (SID1 transmembrane family member 1): ExTRI2, TRRUST; PMID 18342537
- SLC2A1 (solute carrier family 2 member 1): ExTRI2; PMID 22408261
- SNAP25 (synaptosome associated protein 25): ExTRI2; PMID 18194215
- SNHG15 (small nucleolar RNA host gene 15): ExTRI2; PMID 34980176
- SOD2 (superoxide dismutase 2): ExTRI2; PMID 35718799
- TNFSF13 (TNF superfamily member 13): GEREDB; PMID 19427796
- TRIM5 (tripartite motif containing 5): ExTRI2; PMID 33558529
- VCAN (versican): ExTRI2; PMID 35388653
